EC 3.4.24.82: ADAMTS-4 endopeptidase

Reaction catalysed:
- Glutamyl endopeptidase. Bonds cleaved include 370-Thr-Glu-Gly-Glu-|-Ala-Arg-Gly-Ser-377 in the interglobular domain of mammalian aggrecan
Other names: aggrecanase-1
Comments:
- Thought to be biologically significant for the degradation of the aggrecan component of cartilage matrix.
- Belongs to peptidase family M12.
Class: Hydrolases (EC 3.-.-.-) > Acting on peptide bonds (peptidases) (EC 3.4.-.-) > Metalloendopeptidases (EC 3.4.24.-)
Cofactors recorded on its proteins: Zn(2+) (5)

Swiss-Prot proteins (5 in 5 organisms):
- Bos taurus (Bovine): ADAMTS4 (Q9TT93)
- Homo sapiens (Human): ADAMTS4 (O75173)
- Mus musculus (Mouse): Adamts4 (Q8BNJ2)
- Pongo abelii (Sumatran orangutan) (Pongo pygmaeus abelii): ADAMTS4 (Q5RFQ8)
- Rattus norvegicus (Rat): Adamts4 (Q9ESP7)
